# LIG4
Organism: Homo sapiens

Complexes listed under this subunit:
- LIG4 x2 [PDB; PDB:3w5o]
- LIG4 x2, DCLRE1C x2 [PDB; PDB:3w1b, PDB:3w1g, PDB:4htp]
- DNA ligase IV-XRCC1 complex: XRCC1, LIG4 [CORUM, Compleat; PMID 7760816]
- DNA ligase IV-condensin complex: SMC2, LIG4, SMC4 [CORUM, Compleat; PMID 12589063]
- DNA ligase IV-XRCC4-PNK complex: LIG4, XRCC4, PNKP [CORUM, Compleat; PMID 15385968]
- DNA ligase IV-XRCC4-AHNK complex: LIG4, AHNAK, XRCC4 [CORUM, Compleat; PMID 15177040]
- DNA ligase IV-XRCC4-XLF complex: LIG4, XRCC4, NHEJ1 [CORUM, Compleat, KEGG-MEDICUS; PMID 16439205]
- Lig4-Xrcc4 complex: LIG4, XRCC4 x2 [CORUM, Compleat, ComplexPortal, PDB, SIGNOR; PMID 25416956, 10945980, 12589063, 10854421, 14755292, 19332554, 9259561, 9242410, 11702069; PDB:1IK9, PDB:3ii6, PDB:1ik9, PDB:3II6]